Organism: Pseudomonas aeruginosa PAO1
Location: Outer Membrane
Specific function: NAD+-diphthamide ADP-ribosyltransferase activity

Gene Ontology:
Function: NAD+-diphthamide ADP-ribosyltransferase activity

Protein: exotoxin A precursor (toxA, PA1148); also called eta